Pathway figure: XBP1-mediated activation of the STING signalling pathway in macrophages contributes to liver fibrosis progression
Paper: XBP1-mediated activation of the STING signalling pathway in macrophages contributes to liver fibrosis progression. Qi Wang, et al. JHEP Rep. 2022 Nov;4(11):100555. PMC9520276, AF1
Automatic matches of the figure's words to Homo sapiens gene names (unchecked): CGAS, STING1, IRF3, NLRP3, IL13, TNF, TGFB1, FUT1

Caption: Figure
